# Landomycin E <=> Landomycin J
KEGG reaction R09360

Equation
Landomycin E <=> Landomycin J

Compounds
Landomycin E (C18685, C37H44O14)
Landomycin J (C18824, C43H54O17)

Substrate-product pairs
Landomycin E / Landomycin J (RC00049)

Pathways
Biosynthesis of type II polyketide products (map01057)

Orthologs
D-olivosyltransferase (lanGT3, K26056)

Comment
D-olivosyltransferase, lanGT3

References
Luzhetskyy A et al. Iteratively acting glycosyltransferases involved in the hexasaccharide biosynthesis of landomycin A. Chem Biol 12:725-9 (2005) PMID:16039521
Luzhetskyy A et al. Function of lanGT3, a glycosyltransferase gene involved in landomycin A biosynthesis. Chembiochem 5:1567-70 (2004) PMID:15515090
